EC 3.2.1.14: chitinase (BRENDA) (part 13 of 18)
Reaction: Random hydrolysis of N-acetyl-beta-D-glucosaminide (1->4)-beta-linkages in chitin and chitodextrins

Larsen, T.; Petersen, B.O.; Storgaard, B.G.; Duus, J.O.; Palcic, M.M.; Leisner, J.J. Characterization of a novel Salmonella typhimurium chitinase which hydrolyzes chitin, chitooligosaccharides and an N-acetyllactosamine conjugate (2011), Glycobiology, 21, 426-436.
Organisms: Salmonella enterica typhimurium, Salmonella enterica typhimurium SL1344
Protein: gene SL0018 or chiA [Salmonella enterica typhimurium, Salmonella enterica typhimurium SL1344]
Substrates and products: 4-nitrophenyl beta-D-N,N',N''-triacetylchitotrioside + H2O -> ? [Salmonella enterica typhimurium, Salmonella enterica typhimurium SL1344]; 4-nitrophenyl N,N'-diacetyl-beta-D-chitobioside + H2O -> ? [Salmonella enterica typhimurium, Salmonella enterica typhimurium SL1344]; carboxymethyl-Chitin-Remazol-Brilliant-Violet + H2O -> ? [Salmonella enterica typhimurium, Salmonella enterica typhimurium SL1344]; chitin + H2O -> N,N'-diacetylchitobiose + ? [Salmonella enterica typhimurium, Salmonella enterica typhimurium SL1344]; the purified enzyme hydrolyzes 4-nitrophenyl N,N'-diacetyl-beta-D-chitobioside, 4-nitrophenyl beta-D-N,N',N''-triacetylchitotrioside, and carboxymethyl-Chitin-Remazol-Brilliant-Violet, but does not act on 4-nitrophenyl N-acetyl-beta-D-glucosaminide, peptidoglycan or 4-nitrophenyl beta-D-cellobioside. Hydrolysis occurs with the retention of configuration and the enzyme acts on only the beta-anomers of chitooligosaccharide substrates. The enzyme also released N-acetyllactosamine disaccharide from Galbeta1,4GlcNAcbeta-O-(CH2)8CONH(CH2)2NHCO-tetramethylrhodamine, a model substrate for LacNAc terminating glycoproteins and glycolipids [Salmonella enterica typhimurium, Salmonella enterica typhimurium SL1344]
Subunits: x * 71365, truncated ChiA mutant enzyme ChiADELTACtBM, sequence calculation [Salmonella enterica typhimurium]
Molecular weight: 71365 Da (x * 71365, truncated ChiA mutant enzyme ChiADELTACtBM, sequence calculation) [Salmonella enterica typhimurium]
pH optimum: 6.1 [Salmonella enterica typhimurium]
pH range: 4-7.5 (high activity in this range) [Salmonella enterica typhimurium]
Temperature optimum: 37 °C [Salmonella enterica typhimurium]
Cloning: a C-terminal truncated form of chiA lacking a putative chitin-binding domain, recombinant expression of the N-terminally His-tagged mutant in Escherichia coli strain BL21 (DE3) [Salmonella enterica typhimurium]
Names used: ChiA [Salmonella enterica typhimurium]

Taira, T.; Mahoe, Y.; Kawamoto, N.; Onaga, S.; Iwasaki, H.; Ohnuma, T.; Fukamizo, T. Cloning and characterization of a small family 19 chitinase from moss (Bryum coronatum) (2011), Glycobiology, 21, 644-654.
Organisms: Gemmabryum coronatum
Natural substrates and products: BcChi-A is optimized for shorter substrates than class II enzymes
Substrates and products: N,N',N'',N''', N'''',N'''''-hexaacetylchitohexaose + H2O -> N,N'-diacetylchitobiose + N,N',N''-triacetylchitotriose + N,N',N'',N'''-tetraacetylchitotetraose (product: a mixture of the alpha- and beta-anomers, alpha-anomers are more dominant. BcChi-A catalyzes an anomer inversion reaction); N,N',N'',N''',N''''-pentaacetylchitopentaose + H2O -> (GlcNAc)2 + (GlcNAc)3 (product: a mixture of the alpha- and beta-anomers, alpha-anomers are more dominant)
Function: evolution (BcChi-A is glycoside hydrolase family-19 chitinase lacking loops I, II, IV and V, and a C-terminal loop, which are present in the catalytic domain of plant class I and II chitinases. The phylogenetic relationships of BcChi-A and other GH19 chitinases shows that BcChi-A is closely related to GH19 chitinases from bacteria)
Localisation: a presequence of 23 amino acids is a putative signal peptide for transportation to the endoplasmic reticulum
Variants: E61Q (site-directed mutagenesis, almost inactive mutant)
Subunits: x * 25000, SDS-PAGE, x * 22654, mature enzyme, sequence calculation; BcChi-A is glycoside hydrolase family-19 chitinase lacking loops I, II, IV and V, and a C-terminal loop, which are present in the catalytic domain of plant class I and II chitinases
Molecular weight: 22654 Da (x * 25000, SDS-PAGE, x * 22654, mature enzyme, sequence calculation); 25000 Da (x * 25000, SDS-PAGE, x * 22654, mature enzyme, sequence calculation)
pH optimum: 5-6
Temperature optimum: 60-70 °C
pI: 3.5 (isoelectric focusing)
pH stability: 6-11 (purified enzyme, stable between pH 6.0 and pH 11.0, but unstable below pH 5.0 and above pH 12)
Thermal stability: 70 °C (purified enzyme, stable up to, unstable at 80°C and above)
Purification: native enzyme by gel filtration, hydrophobic interaction and ion exchange chromatography
Names used: Chi-A; chitinase-A; the enzyme is a family 19 chitinase

Ishisaki, K.; Honda, Y.; Taniguchi, H.; Hatano, N.; Hamada, T. Heterogonous expression and characterization of a plant class IV chitinase from the pitcher of the carnivorous plant Nepenthes alata (2011), Glycobiology, 22, 345-351.
Organisms: Nepenthes alata
Natural substrates and products: the enzyme exhibits weak activity toward polymeric substrates and significant activity toward (GlcNAc)n (n=4-6). The anomeric form of the products indicate an inverting enzyme
Substrates and products: no activity with N,N',N''-triacetylchitotriose; N,N',N'',N''', N'''',N'''''-hexaacetylchitohexaose + H2O -> N-acetyl-D-glucosamine + N,N'-diacetylchitobiose + N,N',N''-triacetylchitotriose + N,N',N'',N'''-tetraacetylchitotetraose (the enzyme hydrolyzes the third and fourth glycosidic linkages from the non-reducing end of N,N',N'',N''', N'''',N'''''-hexaacetylchitohexaose); N,N',N'',N''',N''''-pentaacetylchitopentaose + H2O -> N,N'-diacetylchitobiose + N,N',N''-triacetylchitotriose (the enzyme hydrolyzed N,N',N'',N''',N''''-pentaacetylchitopentaose at the third linkage from the non-reducing end); N,N',N'',N'''-tetraacetylchitotetraose + H2O -> N-acetyl-D-glucosamine + N,N'-diacetylchitobiose + N,N',N''-triacetylchitotriose
kcat/KM: the kcat/Km of the (beta-1,4-GlcNAc)n hydrolysis increases with an increase in the degree of polymerization of the substrates
Function: deletion of four loops likely leads the enzyme to optimize the (beta-1,4-GlcNAc)n hydrolytic reaction rather than hydrolysis of polymeric substrates; physiological function (chitinase hydrolyzes the beta-1,4 glycosidic bond of chitin, the linear polysaccharide of GlcNAc, to produce chitooligosaccharides)
Localisation: extracellular
Source tissue: pitcher secretion
Subunits: x * 29000, recombinant soluble NaCHIT1, SDS-PAGE
Molecular weight: 29000 Da (x * 29000, recombinant soluble NaCHIT1, SDS-PAGE)
pH optimum: 5.5
Temperature optimum: 60 °C
Cloning: recombinant expression in Escherichia coli strain BL21 (DE3) as His6-Nus-His6-NaCHIT1 fusion protein. The fusion protein is cleaved by HRV 3C protease resulting in a soluble and active NaCHIT1
Purification: recombinant His6-Nus-His6-NaCHIT1 fusion protein from Escherichia coli strain BL21 (DE3) by metal affinity chromatography
Names used: class IV chitinase; the enzyme belongs to the GH19 family; NaCHIT1

Chandler, J.C.; Molins, C.R.; Petersen, J.M.; Belisle, J.T. Differential chitinase activity and production within Francisella species, subspecies, and subpopulations (2011), J. Bacteriol., 193, 3265-3275.
Organisms: Francisella tularensis, Francisella tularensis subsp. novicida
Protein: several strains, genes chiA, chiB, chiC, and chiD [Francisella tularensis]; different strins, genes chiA, chiB, chiC, and chiD [Francisella tularensis subsp. novicida]
Substrates and products: 4-nitrophenyl N,N'-diacetyl-beta-D-chitobioside + H2O -> ? [Francisella tularensis, Francisella tularensis subsp. novicida]; 4-nitrophenyl N-acetyl-beta-D-glucosaminide + H2O -> 4-nitrophenol + N-acetyl-beta-D-glucosamine [Francisella tularensis, Francisella tularensis subsp. novicida]; 4-nitrophenyl tri-N-acetylchitotrioside + H2O -> 4-nitrophenol + tri-N-acetylchitotriose [Francisella tularensis, Francisella tularensis subsp. novicida]
KM: comparative endochitinase kinetics from different strains, overview [Francisella tularensis]
Specific activity: chitinase isozyme activity in different strains, overview [Francisella tularensis, Francisella tularensis subsp. novicida]
Localisation: extracellular [Francisella tularensis subsp. novicida]; intracellular [Francisella tularensis]
Variants: construction of chiA and chiC knockouts strains A1 and A2 strains, respectively [Francisella tularensis]
Subunits: x * 79000, recombinant His-tagged ChiB, SDS-PAGE, x * 120000, recombinant His-tagged ChiA, SDS-PAGE, x * 97000, about, recombinant His-tagged ChiA, sequence calculation [Francisella tularensis subsp. novicida]
Molecular weight: 79000 Da (x * 79000, recombinant His-tagged ChiB, SDS-PAGE, x * 120000, recombinant His-tagged ChiA, SDS-PAGE, x * 97000, about, recombinant His-tagged ChiA, sequence calculation) [Francisella tularensis subsp. novicida]; 97000 Da (x * 79000, recombinant His-tagged ChiB, SDS-PAGE, x * 120000, recombinant His-tagged ChiA, SDS-PAGE, x * 97000, about, recombinant His-tagged ChiA, sequence calculation) [Francisella tularensis subsp. novicida]; 120000 Da (x * 79000, recombinant His-tagged ChiB, SDS-PAGE, x * 120000, recombinant His-tagged ChiA, SDS-PAGE, x * 97000, about, recombinant His-tagged ChiA, sequence calculation) [Francisella tularensis subsp. novicida]
pH optimum: 7.4 (assay at) [Francisella tularensis, Francisella tularensis subsp. novicida]
Temperature optimum: 35 °C (assay at) [Francisella tularensis, Francisella tularensis subsp. novicida]
Cloning: expression of recombinant His-tagged Chi enzymes in Escherichia coli strain BL21(DE3)/pLysS [Francisella tularensis, Francisella tularensis subsp. novicida]
Purification: recombinant His-tagged Chi enzymes from Escherichia coli strain BL21(DE3)/pLysS by nickel affinity chromatography [Francisella tularensis, Francisella tularensis subsp. novicida]
Names used: ChiA [Francisella tularensis, Francisella tularensis subsp. novicida]; ChiB [Francisella tularensis, Francisella tularensis subsp. novicida]; ChiC [Francisella tularensis, Francisella tularensis subsp. novicida]; ChiD [Francisella tularensis, Francisella tularensis subsp. novicida]; endochitinase [Francisella tularensis, Francisella tularensis subsp. novicida]

Jankiewicz, U.; Brzezinska, M.S.; Saks, E. Identification and characterization of a chitinase of Stenotrophomonas maltophilia, a bacterium that is antagonistic towards fungal phytopathogens (2011), J. Biosci. Bioeng., 113, 30-35.
Organisms: Stenotrophomonas maltophilia, Stenotrophomonas maltophilia MUJ
Protein: isolated from the rhizosphere of winter wheat [Stenotrophomonas maltophilia, Stenotrophomonas maltophilia MUJ]
Metals and ions: Ca2+ (stabilizes the enzyme) [Stenotrophomonas maltophilia]; Mg2+ (stabilizes the enzyme) [Stenotrophomonas maltophilia]
Inhibitors (-): Co2+ [Stenotrophomonas maltophilia]; Cu2+ [Stenotrophomonas maltophilia]; Hg2+ [Stenotrophomonas maltophilia]; Zn2+ [Stenotrophomonas maltophilia]
Specific activity: 20.3 µmol/min/mg (purified enzyme, pH 6.8, 45°C) [Stenotrophomonas maltophilia]
Function: physiological function (the purified enzyme inhibits the growth of fungal phytopathogens belonging to the genera Fusarium, Rhizoctonia and Alternaria) [Stenotrophomonas maltophilia]
Localisation: extracellular (the enzyme is secreted) [Stenotrophomonas maltophilia]
Subunits: x * 52000, SDS-PAGE [Stenotrophomonas maltophilia]; enzyme peptide mapping, overview [Stenotrophomonas maltophilia]
Molecular weight: 52000 Da (x * 52000, SDS-PAGE) [Stenotrophomonas maltophilia]
pH optimum: 6.8 [Stenotrophomonas maltophilia]
pH range: 5.5-8.5 (activity range, 10% of maximal activity at pH 5.5 and pH 8.5) [Stenotrophomonas maltophilia]
Temperature optimum: 45 °C [Stenotrophomonas maltophilia]
Temperature range: 30-55 °C (activity range, 80% of maximal activity at 40°C and 50°C, inactive at 60°C) [Stenotrophomonas maltophilia]
Thermal stability: 40 °C (purified enzyme, 3 h, completely stable) [Stenotrophomonas maltophilia]; 45 °C (purified enzyme, 3 h, loss of 15% activity) [Stenotrophomonas maltophilia]; 50 °C (purified enzyme, 2 h, loss of 70% activity) [Stenotrophomonas maltophilia]
Purification: native enzyme 5.8fold from culture supernatant by ammonium sulfate fractionation, ultrafiltration, and chitin affinity chromatography [Stenotrophomonas maltophilia]
Names used: chitinolytic enzyme [Stenotrophomonas maltophilia]; the enzyme belongs to family 18 of glycosyl hydrolases [Stenotrophomonas maltophilia]

Cole, D.C.; Olland, A.M.; Jacob, J.; Brooks, J.; Bursavich, M.G.; Czerwinski, R.; DeClercq, C.; Johnson, M.; Joseph-McCarthy, D.; Ellingboe, J.W.; Lin, L.; Nowak, P.; Presman, E.; Strand, J.; Tam, A.; Williams, C.M.; Yao, S.; Tsao, D.H.; Fitz, L.J. Identification and characterization of acidic mammalian chitinase inhibitors (2010), J. Med. Chem., 53, 6122-6128.
Organisms: Homo sapiens
Substrates and products: 4-methylumbelliferyl-beta-D-N,N'-diacetylchitobioside + H2O -> 4-methylumbelliferone + N,N'-diacetylchitobiose
Inhibitors (-): 2-(piperazin-1-yl)pyridine-3-carboxamide; 2-methyl-3-[[4-(pyridin-2-yl)piperazin-1-yl]methyl]-1H-indole; 4-(4-chlorophenyl)piperazine-1-carboximidamide; 5-[4-[2-(4-bromophenoxy)ethyl]piperazin-1-yl]-1H-1,2,4-triazol-3-amine; N-ethyl-2-(4-methylpiperazin-1-yl)pyridine-3-carboxamide
Source tissue: commercial preparation (recombinant enzyme)
pH optimum: 5 (assay at)
Temperature optimum: 25 °C (assay at)
Crystal structure: purified recombinant enzyme in complex with inhibitor 1, hanging drop vapor diffusion, 0.0002 ml of protein solution containing 0.44 mM AMCase, 0.52 mM inhibitor 1, 25 mM Tris-HCl, pH 8.0, and 50 mM NaCl, is mixed with 0.0002 ml of reservoir solution containing 20% PEG MME 5000, 100 mM bis-Tris, equilibration over 0.2 ml of reservoir solution, pH 6.5, 18°C, 2 weeks, X-ray diffraction structure determination and analysis, modeling
Names used: AMCase

Wang, S.L.; Liang, T.W.; Lin, B.S.; Wang, C.L.; Wu, P.C.; Liu, J.R. Purification and characterization of chitinase from a new species strain Pseudomonas sp. TKU008 (2010), J. Microbiol. Biotechnol., 20, 1001-1005.
Organisms: Pseudomonas sp., Pseudomonas sp. TKU008
Protein: isolated from soil in Taiwan [Pseudomonas sp., Pseudomonas sp. TKU008]
Substrates and products: colloidal chitin + H2O -> ? [Pseudomonas sp., Pseudomonas sp. TKU008]
Inhibitors (-): Cu2+ (complete inhibition at 5 mM) [Pseudomonas sp.]; Mn2+ (complete inhibition at 5 mM) [Pseudomonas sp.]
Specific activity: 0.175 µmol/min/mg (purified enzyme, pH 7.0, 37°C) [Pseudomonas sp.]
Source tissue: cell culture (culture condition suitable for production of chitinase are shaking at 30°C for 4 days in 100 ml of medium containing 1% shrimp and crab shell powder, 0.1% K2HPO4, and 0.05% MgSO4·7H2O, pH 7.0) [Pseudomonas sp.]; TKU008 chitinase is suppressed by the simultaneously existing protease, which also showed the maximum activity at the fourth day of incubation [Pseudomonas sp.]
Subunits: x * 40000, SDS-PAGE [Pseudomonas sp.]; peptide mass mapping, overview [Pseudomonas sp.]
Molecular weight: 40000 Da (x * 40000, SDS-PAGE) [Pseudomonas sp.]
pH optimum: 7 [Pseudomonas sp.]
Temperature optimum: 50 °C [Pseudomonas sp.]
pH stability: 6-7 (stable) [Pseudomonas sp.]
Thermal stability: 50 °C (stable up to) [Pseudomonas sp.]
Purification: native enzyme 25fold by anion exchange chromatography, hydrophobic interaction chromatography, and gel filtration [Pseudomonas sp.]

Goni, O.; Sanchez-Ballesta, M.T.; Merodio, C.; Escribano, M.I. Potent cryoprotective activity of cold and CO2-regulated cherimoya (Annona cherimola) endochitinase (2010), J. Plant Physiol., 167, 1119-1129.
Organisms: Annona cherimola
Substrates and products: 4-methylumbelliferyl beta-N,N',N''-triacetylchitotrioside + H2O -> ?; 4-methylumbelliferyl beta-N,N'-diacetylchitobioside + H2O -> ?; 4-methylumbelliferyl chitobioside + H2O -> 4-methylumbelliferone + chitobiose; CM-chitin-RBV + H2O -> ? (i.e carboxymethyl-Chitin-Remazol-Brilliant-Violet, a colloidal substrate); no activity with 4-methylumbelliferyl N-acetylglucosamine
KM: Michaelis-Menten steady-state kinetics
kcat: 2.87 s-1 for 4-methylumbelliferyl chitobioside (pH 5.0, 37°C); 6.93 s-1 for 4-methylumbelliferyl chitotriose (pH 5.0, 37°C); 366.7 s-1 for CM-chitin-RBV (pH 5.0, 37°C)
Specific activity: 3458 µmol/min/mg (purified enzyme, pH 5.0, 37°C)
Function: physiological function (BChi14 is functionally implicated in the mechanisms underlying chilling tolerance activated by high CO2 concentrations. The purified endochitinase shows very strong cryoprotective activity against freeze-thaw inactivation of lactate dehydrogenase, but the enzyme has no effect on the inhibition of Botrytis cinerea hyphal growth and no antifreeze activity)
Source tissue: fruit (mesocarp of CO2-treated cherimoya fruit)
Subunits: monomer (1 * 14310, SDS-PAGE, 1 * 14309, mass spectrometry); peptide mapping by MALDI-TOF mass spectroemtry
Molecular weight: 14309 Da (1 * 14310, SDS-PAGE, 1 * 14309, mass spectrometry); 14310 Da (1 * 14310, SDS-PAGE, 1 * 14309, mass spectrometry); 14500 Da (native PAGE)
pH optimum: 7
pH range: the chitinase isolated from cherimoya mesocarp apparently displays moderate enzymatic activity over a broad pH range, in both acidic and alkaline conditions, and with a neutral optimal pH; 3-9.5 (80% of maximal activity at pH 3.0 and pH 9.0, 50% at pH 9.5)
Temperature optimum: 35 °C
Temperature range: 5-50 °C (30% of maximal activity at 5°C, 50% at 50°C)
pI: 8.26 (isoelectric focusing)
Thermal stability: 5 °C (purified enzyme, 30% activity remaining); 50 °C (purified enzyme, stable up to, rapid loss of activity above); 60 °C (purified enzyme, loss of 70% activity)
Purification: native enzyme 36.2fold from the mesocarp of fruits by ultrafiltration, ammonium sulfate fractionation, anion exchange chromatography and chromatofocusing
Names used: BChi14; endochitinase; the enzyme belongs to the family 19 of glycosyl hydrolases, GH19

Yang, J.; Gan, Z.; Lou, Z.; Tao, N.; Mi, Q.; Liang, L.; Sun, Y.; Guo, Y.; Huang, X.; Zou, C.; Rao, Z.; Meng, Z.; Zhang, K.Q. Crystal structure and mutagenesis analysis of chitinase CrChi1 from the nematophagous fungus Clonostachys rosea in complex with the inhibitor caffeine (2010), Microbiology, 156, 3566-3574.
Organisms: Clonostachys rosea
Protein: Crchi1 (A9LI60)
Inhibitors (-): Caffeine (two caffeine molecules bind to CrChi1 in subsites -1 to +1 in the substrate-binding domain, binding structure, overview)
Function: physiological function (chitinases are a group of enzymes capable of hydrolysing the bta-(1,4)-glycosidic bonds of chitin, an essential component of the fungal cell wall, the shells of nematode eggs, and arthropod exoskeletons)
Subunits: CrChi1 has the DXDXE motif at the end of strand beta5, with Glu174 as the catalytic residue in the middle of the open end of the (beta/alpha)8 barrel
Crystal structure: purified enzyme CrChi1 free or in complex with inhibitor caffeine, hanging drop vapour diffusion method, 0.0005 ml protein solution, containing 20 mg/ml in 20 mM Tris/HCl, pH 8.0, and 0.0005 ml reservoir solution are mixed and equilibrated against 0.2 ml reservoir solution consisting of 0.2 M ammonium dihydrogen phosphate, and 15% w/v PEG3350, for the enzyme complex addition of 0.001 ml of 1 mM caffeine solution, 16°C, X-ray diffraction structure determination and analysis at 1.8 A and 1.6 A, respectively, molecular replacement
Names used: CrChi1; the enzyme is a family 18 chitinase

Chhikara, S.; Chaudhury, D.; Dhankher, O.; Jaiwal, P. Combined expression of a barley class II chitinase and type I ribosome inactivating protein in transgenic Brassica juncea provides protection against Alternaria brassicae (2012), Plant Cell Tissue Organ Cult., 83-89, 83-89.
Organisms: Hordeum vulgare
Protein: P23951
Cloning: co-expression of the class II chitinase with type I ribosome inactivating protein in Brassica juncea via Agrobacterium tumefaciens strain EHA105-mediated transformation. The expression of chitinase and type I ribosome inactivating protein from a heterologous source in Brassica juncea provide subsequent protection against Alternaria leaf spot disease, phenotype, overview
Application: the expression of chitinase and type I ribosome inactivating protein from a heterologous source in Brassica juncea provide subsequent protection against Alternaria leaf spot disease and can be helpful in increasing the production of Indian mustard
Names used: class II chitinase

Ohnuma, T.; Numata, T.; Osawa, T.; Mizuhara, M.; Varum, K.M.; Fukamizo, T. Crystal structure and mode of action of a class V chitinase from Nicotiana tabacum (2011), Plant Mol. Biol., 75, 291-304.
Organisms: Nicotiana tabacum
Protein: chi-V (Q43576)
Substrates and products: glycolchitin + H2O -> ?; the enzyme hydrolyzes N-acetylglucosamine oligosaccharides, predominantly the second glycosidic linkage from the non-reducing end. And NtChiV hydrolyzes partially N-acetylated chitosan non-processively. NtChiV does catalyze a transglycosylation reaction, but the extent is negligible over the hydrolysis reaction. Substrate recognition and mode of action, overview; N,N',N'',N''', N'''',N'''''-hexaacetylchitohexaose + H2O -> N,N'-diacetylchitobiose + N,N',N'',N'''-tetraacetylchitotetraose (the enzyme hydrolyzes predominantly the second glycosidic linkage from the non-reducing end); N,N',N'',N''',N''''-pentaacetylchitopentaose + H2O -> N,N'-diacetylchitobiose + N,N',N''-triacetylchitotriose (the enzyme hydrolyzes predominantly the second glycosidic linkage from the non-reducing end); N,N',N'',N'''-tetraacetylchitotetraose + H2O -> 2 N,N'-diacetylchitobiose (the enzyme hydrolyzes predominantly the second glycosidic linkage from the non-reducing end)
Function: NtChiV is a non-processive enzyme. The aglycon binding site of NtChiV appears to consist of three subsites, +1, +2, and +3. Structural comparison with other family GH-18 chitinases, overview
Source tissue: leaf
Variants: E115Q (site-directed mutagenesis, a catalytically inactive mutant, crystal structure determination and analysis)
Subunits: enzyme NtChiV adopts a classical (beta/alpha)8-barrel fold, residues 1-233 and 303-348, with an insertion of a small, alpha + beta, domain, residues 234-302. The chitin-binding domain is present in the C-terminus
pH optimum: 6.3
Temperature optimum: 65 °C
pH stability: 4.2-10 (purified recombinant enzyme, stable)
Thermal stability: 4-60 °C (purified recombinant enzyme, stable)
Crystal structure: purified recombinant native and SeMet-labeled wild-type enzymes and mutant E115Q enzyme, hanging drop vapor diffusion method, mixing of 0.001 ml 5 mg/ml protein in water with 0.001 ml of reservoir solution containing 100 mM Tris-HCl, pH 8.5, and 1.7-2.2 M ammonium dihydrogen phosphate, 20°C, 1 months, X-ray diffraction structure determination and analysis at 1.2, 1.6, and 1.8 A resolution, respectively, single-wavelength anomalous dispersion method
Cloning: gene chiV, DNA and amino acid sequence determination and analysis, wild-type and mutant NtChiVs recombinant expression in Escherichia coli strain Tuner(DE3) pLacI. Expression of SeMet-labeled NtChiV in the methionine auxotroph Escherichia coli strain B834(DE3) pLacI
Purification: recombinant wild-type and mutant NtChiVs from Escherichia coli strain Tuner(DE3) pLacI to homogeneity
Names used: class V chitinase; the enzyme is a family GH-18 chitinase; NtChiV

Ohnuma, T.; Numata, T.; Osawa, T.; Mizuhara, M.; Lampela, O.; Juffer, A.H.; Skriver, K.; Fukamizo, T. A class V chitinase from Arabidopsis thaliana: gene responses, enzymatic properties, and crystallographic analysis (2011), Planta, 234, 123-137.
Organisms: Arabidopsis thaliana
Protein: ChiC (Q0WT03) (gene chiC)
Substrates and products: glycol chitin + H2O -> ?; recombinant AtChiC hydrolyzes N-acetylglucosamine oligomers producing dimers from the non-reducing end of the substrates, mode of action toward the oligosaccharide substrates, overview. The enzyme catalyzes transglycosylation reaction in a low efficiency; N,N',N'',N''', N'''',N'''''-hexaacetylchitohexaose + H2O -> N,N'-diacetylchitobiose + N,N',N'',N'''-tetraacetylchitotetraose (the enzyme hydrolyzes from the non-reducing end; product: equal amounts of N,N'-diacetylchitobiose and N,N',N'',N'''-tetraacetylchitotetraose and a lesser amount of N,N',N''-triacetylchitotriose are produced in the early stage of the reaction); N,N',N'',N''',N''''-pentaacetylchitopentaose + H2O -> N,N'-diacetylchitobiose + N,N',N''-triacetylchitotriose (the enzyme hydrolyzed N,N',N'',N''',N''''-pentaacetylchitopentaose from the non-reducing end, docking simulation, detailed overview)
Expression: up-regulated (gene chiC is induced by the plant stress-related hormones abscisic acid and jasmonic acid and by the stress resulting from the elicitor flagellin, NaCl, and osmosis)
Source tissue: quantitative real-time PCR expression analysis of gene chiC
Subunits: AtChiC adopts an (beta/alpha)8 fold with a small insertion domain composed of an alpha-helix and a five-stranded beta-sheet, secondary structure comparison, overview
pH optimum: 5 (assay at)
Temperature optimum: 37-40 °C (assay at)
Crystal structure: purified recombinant AtChiC, sitting drop vapor diffusion method, mixing of 0.001 ml of 5 mg/ml protein in water with 0.001 ml of reservoir solution containing 100 mM trisodium citrate, pH 5.6, and 20% PEG 10000, 20°C, 5 months, X-ray diffraction structure determination and analysis at 2.0 A resolution, molecular replacement
Cloning: gene chiC, quantitative real-time PCR expression analysis, recombinant expression in Escherichia coli
Purification: recombinant enzyme from Escherichia coli
Names used: AtChiC; class V chitinase

Kopparapu, N.; Liu, Z.; Fei, F.; Yan, Q.; Jiang, Z. Purification and characterization of a chitinase (sAMC) with antifungal activity from seeds of Astragalus membranaceus (2011), Process Biochem., 46, 1370-1374.
Organisms: Astragalus membranaceus
Substrates and products: colloidal chitin + H2O -> N,N'-diacetylchitobiose + N,N',N''-triacetylchitotriose + N-acetyl D-glucosamine
Function: physiological function (sAMC has a role in conversion of chitin wastes into useful products. It also exhibits antifungal activity against Trichoderma viride, Botrytis cinerea, Fusarium oxysporum and Fusarium solani)
Source tissue: seed
Post-translational modification: glycoprotein (sAMC is a glycoprotein with 6.1% neutral sugars)
Subunits: monomer (1 * 35500, SDS-PAGE)
Molecular weight: 35500 Da (1 * 35500, SDS-PAGE); 36900 Da (gel filtration)
pH optimum: 5
pH range: 4-8 (activity range)
Temperature optimum: 60 °C
Thermal stability: 40 °C (purified enzyme, half-life is 1190 min); 50 °C (purified enzyme, half-life is 665.2 min); 60 °C (purified enzyme, stable up to, half-life is 503 min); 65 °C (purified enzyme, half-life is 150.4 min)
Purification: native enzyme from seeds, by ammonium sulfate fractionation, chitin affinity chromatography, and gel filtration
Names used: endochitinase; sAMC belongs to glycosyl hydrolase family 19 chitinases which are mostly endochitinases; sAMC

Onaga, S.; Chinen, K.; Ito, S.; Taira, T. Highly thermostable chitinase from pineapple: cloning, expression, and enzymatic properties (2011), Process Biochem., 46, 695-700.
Organisms: Ananas comosus
Protein: plchiA (B3A042)
Post-translational modification: glycoprotein
Subunits: x * 27800, SDS-PAGE, x * 27757, mature enzyme, sequence calculation
Molecular weight: 27757 Da (x * 27800, SDS-PAGE, x * 27757, mature enzyme, sequence calculation); 27800 Da (x * 27800, SDS-PAGE, x * 27757, mature enzyme, sequence calculation)
pH optimum: 3
pH range: 2-12 (activity range, inactive at pH 13 and pH 1.0)
Temperature optimum: 70 °C
pI: 4.25 (sequence calculation)
Thermal stability: 75 °C (purified enzyme, pH 7.0, half-life is 5.2 days); 80 °C (purified enzyme, half-life is 4.5 h at pH 7.0, and 65 min at pH 4.0); 85 °C (purified enzyme, pH 7.0, half-life is 27 min)
Cloning: PLChiA, DNA and amino acid sequence determination and analysis, sequence comparisons, recombinant expression in Escherichia coli strain Origami (DE3) as both soluble and insoluble forms
Names used: PLChiA belongs to the class III chitinases in glycoside hydrolase family 18; PLChiA

Gao, J.; Bauer, M.W.; Shockley, K.R.; Pysz, M.A.; Kelly, R.M. Growth of hyperthermophilic archaeon Pyrococcus furiosus on chitin involves two family 18 chitinases (2003), Appl. Environ. Microbiol., 69, 3119-3128.
Organisms: Pyrococcus furiosus
Protein: PF1234 (Q8U1H4)
Substrates and products: colloidal chitin + H2O -> ? (the enzyme is twice as active on colloidal chitin than on untreted chitin. It cleaves internal beta-1,4 glycosidic linkages in chitooligosaccharides randomly); crab shell chitin + H2O -> ? (the enzyme cleaves internal beta-1,4 glycosidic linkages in chitooligosaccharides randomly); GlcNAcbeta(1-4)GlcNAcbeta(1-4)GlcNAcbeta(1-4)GlcNAc + H2O -> ?; GlcNAcbeta(1-4)GlcNAcbeta(1-4)GlcNAcbeta(1-4)GlcNAcbeta(1-4)GlcNAcbeta(1-4)GlcNAc + H2O -> ?; no activity toward 4-nitrophenyl-N-acetylglucosamine and chitooligomers smaller than chitotetraose
Subunits: x * 39700, calculated from sequence
Molecular weight: 39700 Da (x * 39700, calculated from sequence)
pH optimum: 6
Thermal stability: 101 °C (melting temperature)
Cloning: expression in Escherichia coli
Names used: ChiA

Ito, A.; Okamura, T.A.; Uegaki, K.; Kim, H.W.; Ishikawa, K.; Nakamura, T.; Yamamoto, H.; Ueyama, N. Mass spectrometric analysis using ruthenium (II)-labeling for identification of glycosyl hydrolase product (2009), Biosci. Biotechnol. Biochem., 73, 428-430.
Organisms: Pyrococcus furiosus
Substrates and products: N,N',N'',N''',N''''-pentaacetylchitopentaose + H2O -> N,N',N''-triacetylchitotriose + N,N'-diacetylchitobiose (the enzyme liberates disaccharides from the reducing end); N,N',N''-triacetylchitotriose + H2O -> N,N'-diacetylchitobiose + N-acetyl-D-glucosamine (the enzyme liberates disaccharides from the reducing end)
pH optimum: 6 (assay at)
Temperature optimum: 40 °C (assay at)

Tsuji, H.; Nishimura, S.; Inui, T.; Kado, Y.; Ishikawa, K.; Nakamura, T.; Uegaki, K. Kinetic and crystallographic analyses of the catalytic domain of chitinase from Pyrococcus furiosus - the role of conserved residues in the active site (2010), FEBS J., 277, 2683-2695.
Organisms: Pyrococcus furiosus
Protein: PF1233 (Q8U1H5)
Substrates and products: 4-nitrophenyl beta-N,N'-diacetylchitobioside + H2O -> 4-nitrophenol + N,N'-diacetylchitobiose
KM: 0.09 mM for 4-nitrophenyl beta-N,N'-diacetylchitobioside (pH 4.8, 50°C, mutant enzyme D524A); 0.12 mM for 4-nitrophenyl beta-N,N'-diacetylchitobioside (pH 4.8, 50°C, mutant enzyme E526Q); 0.46 mM for 4-nitrophenyl beta-N,N'-diacetylchitobioside (pH 4.8, 50°C, wild-type enzyme); 0.54 mM for 4-nitrophenyl beta-N,N'-diacetylchitobioside (pH 4.8, 50°C, mutant enzyme D522N); 0.61 mM for 4-nitrophenyl beta-N,N'-diacetylchitobioside (pH 4.8, 50°C, mutant enzyme D524N); 0.74 mM for 4-nitrophenyl beta-N,N'-diacetylchitobioside (pH 4.8, 50°C, mutant enzyme D522A); 12.7 mM for 4-nitrophenyl beta-N,N'-diacetylchitobioside (pH 4.8, 50°C, mutant enzyme W664A)
kcat: 0.022 s-1 for 4-nitrophenyl beta-N,N'-diacetylchitobioside (pH 4.8, 50°C, mutant enzyme D524A); 0.022 s-1 for 4-nitrophenyl beta-N,N'-diacetylchitobioside (pH 4.8, 50°C, mutant enzyme W664A); 0.045 s-1 for 4-nitrophenyl beta-N,N'-diacetylchitobioside (pH 4.8, 50°C, mutant enzyme E526Q); 1.49 s-1 for 4-nitrophenyl beta-N,N'-diacetylchitobioside (pH 4.8, 50°C, mutant enzyme D522A); 2.36 s-1 for 4-nitrophenyl beta-N,N'-diacetylchitobioside (pH 4.8, 50°C, mutant enzyme D522N); 2.47 s-1 for 4-nitrophenyl beta-N,N'-diacetylchitobioside (pH 4.8, 50°C, mutant enzyme D524N); 6.7 s-1 for 4-nitrophenyl beta-N,N'-diacetylchitobioside (pH 4.8, 50°C, wild-type enzyme)
kcat/KM: 0.0017 mM-1 s-1 for 4-nitrophenyl chitobioside (pH 4.8, 50°C, mutant enzyme W664A); 0.25 mM-1 s-1 for 4-nitrophenyl chitobioside (pH 4.8, 50°C, mutant enzyme D524A); 0.38 mM-1 s-1 for 4-nitrophenyl chitobioside (pH 4.8, 50°C, mutant enzyme E526Q); 2 mM-1 s-1 for 4-nitrophenyl chitobioside (pH 4.8, 50°C, mutant enzyme D522A); 4.1 mM-1 s-1 for 4-nitrophenyl chitobioside (pH 4.8, 50°C, mutant enzyme D524N); 4.3 mM-1 s-1 for 4-nitrophenyl chitobioside (pH 4.8, 50°C, mutant enzyme D522N); 14.6 mM-1 s-1 for 4-nitrophenyl chitobioside (pH 4.8, 50°C, wild-type enzyme)
Variants: D522A (mutation causes a 7.3fold decrease in kcat/Km for 4-nitrophenyl chitobioside); D522N (mutation causes a 3.4fold decrease in kcat/Km for 4-nitrophenyl chitobioside); D524A (mutation causes a 58.4 fold decrease in kcat/Km for 4-nitrophenyl chitobioside); D524N (mutation causes a 3.6fold decrease in kcat/Km for 4-nitrophenyl chitobioside); E526A (no activity detected with 4-nitrophenyl chitobioside); E526Q (mutation causes a 38.4fold decrease in kcat/Km for 4-nitrophenyl chitobioside); W664A (mutation causes a 8588fold decrease in kcat/Km for 4-nitrophenyl chitobioside)
pH optimum: 4.8 (assay at)
Temperature optimum: 50 °C (assay at)
Crystal structure: hanging drop vapor diffusion method, crystallographic analyses of the catalytic domain of chitinase. Crystals of these mutant enzymes E526A and D524A in complex with chito-oligosaccharide substrate by means of cocrystallization and soaking methods, respectively, and determination of their tertiary structures. X-ray diffraction data are collected, resolutions of 1.80 A and 1.76 A
Cloning: overexpression of wild-type enzyme and mutant enzymes D522N, D522A, D524N, D524A, E526Q and E526A in Escherichia coli
Names used: PF1233 (locus name)